TERT (Homo sapiens): relations recorded in PhosphoSitePlus

TERT has its phosphorylation controlled by AKT1 [PMID 10224060, 15843522, 22366458, 22902867, 25999477]; CDK1 [PMID 32214089, 35094384]; SRC [PMID 12808100, 18829466, 20211239, 24413564, 26908447].